Protein: PRL (prolactin)
Species: Bos taurus
Database: PhosphoSitePlus regulatory sites
Protein type: Cytokine; Motility/polarity/chemotaxis; Secreted; Secreted, signal peptide
UniProt: P01239

Modified sites with a known effect (1):
- S120 phosphorylation: LILGLLRsWNDPLYH | domain Hormone_1 | function: protein conformation; activity, inhibited | PMID 12850287
